NIF-1-DBC1-EMSY complex
Homo sapiens, CORUM

The results imply that DBC-1 and EMSY, as components of a NIF-1 complex, play an important role in the RA-mediated stimulation of Sox9 and HoxA1 by RAR-alpha.

Synonyms: ZNF335-CCAR2-EMSY complex
Functions: DNA-templated transcription; retinoic acid receptor signaling pathway
Cell line: 293T cells, HeLa S3 cells
Purification: affinity chromatography technology; molecular sieving
Reference: PMID 19131338

Subunits (3):
- CCAR2 (cell cycle and apoptosis regulator 2): Cell cycle and apoptosis regulator protein 2
- EMSY (EMSY transcriptional repressor, BRCA2 interacting): BRCA2-interacting transcriptional repressor EMSY
- ZNF335 (zinc finger protein 335): Zinc finger protein 335
